ERLEC1 (endoplasmic reticulum lectin 1)
Signalling relations curated in SPIKE. Organism: Homo sapiens.

Interacts with: TNFRSF1A [PMID 14743216]; CSH1 (Y2H) [PMID 17145710]